Pathway: urea degradation
Organism: Mycobacterium tuberculosis (strain ATCC 25177 / H37Ra)

Class: Nitrogen metabolism

Sub-pathway: CO(2) and NH(3) from urea (urease route)
Step 1 of 1: Urease subunit gamma, gene ureA (MRA_1859), UniProt A5U3L5, EC 3.5.1.5
  urea + 2 H2O + H(+) = hydrogencarbonate + 2 NH4(+) [RHEA:20557]
  Location: Cytoplasm
  Evidence for the pathway: by sequence model
Step 1 of 1: Urease subunit beta, gene ureB (MRA_1860), UniProt A5U3L6, EC 3.5.1.5
  urea + 2 H2O + H(+) = hydrogencarbonate + 2 NH4(+) [RHEA:20557]
  Location: Cytoplasm
  Evidence for the pathway: by sequence model
Step 1 of 1: Urease subunit alpha, gene ureC (MRA_1861), UniProt A5U3L7, EC 3.5.1.5
  urea + 2 H2O + H(+) = hydrogencarbonate + 2 NH4(+) [RHEA:20557]
  Cofactors: Ni cation
  Location: Cytoplasm
  Evidence for the pathway: by sequence model
